Organism: Rhodothermus marinus (Rhodothermus obamensis)

Member: 1,4-alpha-glucan branching enzyme GlgB, gene glgB, UniProt Q93HU3, EC 2.4.1.18
  Transfers a segment of a (1->4)-alpha-D-glucan chain to a primary hydroxy group in a similar glucan chain.
  Evidence for the pathway: by sequence model

Pathway: glycogen biosynthesis (glycan biosynthesis) in Rhodothermus marinus (Rhodothermus obamensis).
